Ligand: GAD1+SLC6A13
Organism: Homo sapiens

Receptors in cell-cell communication lists:
- GABBR1 (Gamma-aminobutyric acid type B receptor subunit 1): listed by OmniPath ligrecextra; PMID 32871173, 30541966
- GABBR2 (Gamma-aminobutyric acid type B receptor subunit 2): listed by OmniPath ligrecextra; PMID 32871173, 30541966
- GABRA1+GABRB2: listed by OmniPath ligrecextra; PMID 23038269, 34417930
- GABRA1+GABRB2+GABRD: listed by OmniPath ligrecextra; PMID 23038269, 34417930
- GABRA1+GABRB2+GABRG2: listed by OmniPath ligrecextra; PMID 23038269, 34417930
- GABRA1+GABRB3: listed by OmniPath ligrecextra; PMID 23038269, 34417930
- GABRA1+GABRB3+GABRG2: listed by OmniPath ligrecextra; PMID 23038269, 34417930
- GABRA2+GABRB3+GABRG2: listed by OmniPath ligrecextra; PMID 23038269, 34417930
- GABRA3+GABRB3+GABRE: listed by OmniPath ligrecextra; PMID 23038269, 34417930
- GABRA3+GABRB3+GABRG2: listed by OmniPath ligrecextra; PMID 23038269, 34417930
- GABRA3+GABRB3+GABRQ: listed by OmniPath ligrecextra; PMID 23038269, 34417930
- GABRA4+GABRB2+GABRD: listed by OmniPath ligrecextra; PMID 23038269, 34417930
- GABRA4+GABRB3+GABRD: listed by OmniPath ligrecextra; PMID 23038269, 34417930
- GABRA4+GABRB3+GABRG2: listed by OmniPath ligrecextra; PMID 23038269, 34417930
- GABRA5+GABRB3+GABRG2: listed by OmniPath ligrecextra; PMID 23038269, 34417930
- GABRA6+GABRB3+GABRD: listed by OmniPath ligrecextra; PMID 23038269, 34417930
- GABRA6+GABRB3+GABRG2: listed by OmniPath ligrecextra; PMID 23038269, 34417930